L-serine biosynthesis in Coxiella burnetii (strain RSA 331 / Henzerling II)

Class: Amino-acid biosynthesis

Sub-pathway: L-serine from 3-phospho-D-glycerate
Step 2 of 3: Phosphoserine aminotransferase, gene serC (COXBURSA331_A0639), UniProt A9NC17, EC 2.6.1.52
  O-phospho-L-serine + 2-oxoglutarate = 3-phosphooxypyruvate + L-glutamate [RHEA:14329]
  4-(phosphooxy)-L-threonine + 2-oxoglutarate = (R)-3-hydroxy-2-oxo-4-phosphooxybutanoate + L-glutamate [RHEA:16573]
  Cofactors: pyridoxal 5'-phosphate
  Location: Cytoplasm
  Evidence for the pathway: by sequence model
